Pathway figure: Role of released copper ions in p38 MAPK-mediated DNA damage and cell death in CuONPs-treated HUVECs
Paper: Copper Oxide Nanoparticles Induce Oxidative DNA Damage and Cell Death via Copper Ion-Mediated P38 MAPK Activation in Vascular Endothelial Cells. Hui He, et al. Int J Nanomedicine. 2020;15:3291-3302. PMC7229313, F7
Automatic matches of the figure's words to Homo sapiens gene names (unchecked): MAPK14, MAPK11, MAPK13, MAPK12, MAPK3, MAPK8, MAPK1, MAPK9, MAPK10, NLRP1

Caption: Schematic representation of the role of released copper ions in p38 MAPK-mediated DNA damage and cell death in CuONPs-treated HUVECs. Cellular uptake and lysosomal deposition of CuONPs lead to the release of copper ions from CuONPs, which triggers oxidative stress response and p38 MAPK signaling activation. The activation of p38 MAPK signaling pathway contributes to CuONPs-induced DNA damage and cell death in HUVECs. Meanwhile, CuONPs-induced DNA damage may feedback-regulate p38 MAPK signaling pathway, resulting in aggravation of DNA damage and cell death in HUVECs.
